MNXR154537: L Alaninylhistidine Ala His transport via ABC system periplasm

Reaction: L alaninylhistidine (MNXM1092541) [side 1] + H(+) (MNXM1) [side 1] + ADP (MNXM40333) [side 1] + phosphate (MNXM9) [side 1] = L alaninylhistidine (MNXM1092541) [side 2] + ATP (MNXM3) [side 1] + H2O (WATER) [side 1]
Mass and charge balanced. Transport between compartments.
Compounds:
- L alaninylhistidine (MNXM1092541; biggM:alahis)
- H(+) (MNXM1; mnx:PROTON), H, charge 1, SMILES [H+]
- ADP (MNXM40333; chebi:456216), C10H12N5O10P2, charge -3, SMILES NC1=NC=NC2=C1N=CN2[C@@H]1O[C@H](COP(=O)([O-])OP(=O)([O-])[O-])[C@@H](O)[C@H]1O
- phosphate (MNXM9; chebi:43474), HO4P, charge -2, SMILES [H]OP(=O)([O-])[O-]
- ATP (MNXM3; chebi:30616), C10H12N5O13P3, charge -4, SMILES NC1=NC=NC2=C1N=CN2[C@@H]1O[C@H](COP(=O)([O-])OP(=O)([O-])OP(=O)([O-])[O-])[C@@H](O)[C@H]1O
- H2O (WATER; mnx:WATER), H2O, charge 0, SMILES [H]O[H]

The same reaction in each source database:
- BiGG ALAHISabcpp (L Alaninylhistidine Ala His transport via ABC system periplasm): ADP C10H12N5O10P2 [cytosol] + H+ [cytosol] + Phosphate [cytosol] + L alaninylhistidine [cytosol] = ATP C10H12N5O13P3 [cytosol] + H2O H2O [cytosol] + L alaninylhistidine [periplasm]
